MNXR159895: O-antigen group O:2 polymerase yielding a long O antigen chain length (25 repeat units)

Reaction: Periplasmic O antigen group O:2 polysaccharide with a long chain length (25 repeat units) + 24 undecaprenyl diphosphate = 25 Periplasmic O antigen group O:2 repeat unit on undecaprenyl diphosphate carrier
Not balanced or not checked.

The same reaction in each source database:
- BiGG OA2PL (O-antigen group O:2 polymerase yielding a long O antigen chain length (25 repeat units)): 24 Undecaprenyl diphosphate + Periplasmic O antigen group O:2 polysaccharide with a long chain length (25 repeat units) = 25 Periplasmic O antigen group O:2 repeat unit on undecaprenyl diphosphate carrier
